Taurine degradation via aerobic pathway in Castellaniella defragrans (Alcaligenes defragrans)

Class: Organosulfur degradation

Sub-pathway: acetyl phosphate and sulfite from taurine
Step 2 of 2: Sulfoacetaldehyde acetyltransferase, gene xsc, UniProt Q84H44, EC 2.3.3.15
  acetyl phosphate + sulfite + H(+) = sulfoacetaldehyde + phosphate [RHEA:24204] PMID:12358600
  Cofactors: Mg(2+), thiamine diphosphate
  Location: Cytoplasm
  Evidence for the pathway: experimental (PMID:12358600)
